Relations of Homo sapiens HMGN2P34 in Comparative Toxicogenomics Database, through Pathway Commons

HMGN2P34 is affected by cadmium dichloride [PMID 26472689].